Diazoxide Drug Metabolism (SMP0130712)

Organism: Homo sapiens
Category: Metabolite Pathway / Metabolic

Proteins
Solute carrier organic anion transporter family member 1B1 (SLCO1B1, Q9Y6L6)

Compounds and other labels in the diagram
Diazoxide; Liver

Description
Diazoxide is a drug that is not metabolized by the human body as determined by current research and biotransformer analysis. Diazoxide passes through the liver and is then excreted from the body mainly through the kidney.

References
PMID 29126136, PMID 10358072, PMID 10601278, PMID 10644574